1-((4-methylsulfonyl)phenyl)-3-trifluoromethyl-5-(4-fluorophenyl)pyrazole
organism not stated, Comparative Toxicogenomics Database, MeSH C090859

1-((4-methylsulfonyl)phenyl)-3-trifluoromethyl-5-(4-fluorophenyl)pyrazole results in decreased activity of protein:
- PTGS2 (PMID 15964185)
